Candidate Homo sapiens genes, from OCR of the figure and alias matching: GRB2, CRK, JUN
Candidate Mus musculus genes, from OCR of the figure and alias matching: ras, Grb2, Crk, Jun

Caption: A model for the v-Crk-mediated signaling pathway. v-Crk binds through its SH2 domain to multiple tyrosine-phosphorylated target molecules such as p130Cas or paxillin that supposedly localize to the focal adhesion. A guanine nucleotide exchange protein C3G, which associates with SH3 domain of v-Crk, can presumably activate Ras-like small G protein and generate signal for the activation of Jun kinase. The well established Grb2-mediated signaling pathway from tyrosine-phosphorylated receptor localized in the plasma membrane through Sos to the activation of MAPK is also described as a comparison of different signaling pathways mediated by two adaptor molecules.
Paper: Downstream of Crk adaptor signaling pathway: Activation of Jun kinase by v-Crk through the guanine nucleotide exchange protein C3G. Shinya Tanaka, et al. Proc Natl Acad Sci U S A. 1997 Mar 18;94(6):2356-2361. PMC20092, F5
Pathway figure: A model for the v-Crk-mediated signaling pathway
